# inositol-phosphate transport system permease protein
KEGG ortholog K17238
Symbol: inoF

## Pathways
  ABC transporters (map02010)

## Functional classification
  KEGG Orthology (KO) > Brite Hierarchies > Protein families: signaling and cellular processes > Transporters
  Transporters > ABC transporters, prokaryotic type > Saccharide, polyol, and lipid transporters > Inositol-phosphate transporter

## Cross-references
  COG: COG1175
  TC: 3.A.1.1.38

## References
  Rodionova IA et al. Novel inositol catabolic pathway in Thermotoga maritima. Environ Microbiol 15:2254-66 (2013) doi:10.1111/1462-2920.12096
